MNXR170377: reaction in the MetaNetX namespace

Reaction: propyl butanoate (MNXM100448) + NADP(+) (MNXM5) + H2O (WATER) = H(+) (MNXM1) + heptan-4-one (MNXM37461) + O2 (MNXM735438) + NADPH (MNXM738702)
Mass and charge balanced.
Compounds:
- propyl butanoate (MNXM100448; chebi:89719), C7H14O2, charge 0, SMILES CCCOC(=O)CCC
- NADP(+) (MNXM5; chebi:58349), C21H25N7O17P3, charge -3, SMILES NC(=O)C1=CC=C[N+]([C@@H]2O[C@H](COP(=O)([O-])OP(=O)([O-])OC[C@H]3O[C@@H](N4C=NC5=C4N=CN=C5N)[C@H](OP(=O)([O-])[O-])[C@@H]3O)[C@@H](O)[C@H]2O)=C1
- H2O (WATER; mnx:WATER), H2O, charge 0, SMILES [H]O[H]
- H(+) (MNXM1; mnx:PROTON), H, charge 1, SMILES [H+]
- heptan-4-one (MNXM37461; chebi:89484), C7H14O, charge 0, SMILES CCCC(=O)CCC
- O2 (MNXM735438; chebi:15379), O2, charge 0, SMILES O=O
- NADPH (MNXM738702; chebi:57783), C21H26N7O17P3, charge -4, SMILES NC(=O)C1=CN([C@@H]2O[C@H](COP(=O)([O-])OP(=O)([O-])OC[C@H]3O[C@@H](N4C=NC5=C4N=CN=C5N)[C@H](OP(=O)([O-])[O-])[C@@H]3O)[C@@H](O)[C@H]2O)C=CC1

The same reaction in each source database:
- Rhea 54852: heptan-4-one + NADPH + O2 + H(+) = propyl butanoate + NADP(+) + H2O
